USP39 (ubiquitin specific peptidase 39)
Signalling relations curated in SPIKE. Organism: Homo sapiens.

Interacts with: CD2BP2 (Y2H) [PMID 17145710]